Ozone (part 8 of 32)
Mus musculus, Comparative Toxicogenomics Database, MeSH D010126

- [Air Pollutants results in increased abundance of Ozone] which results in increased expression of CXCL1 mRNA (PMID 26203683, 27106289, 34911549)
- [Air Pollutants results in increased abundance of Ozone] which results in increased expression of CXCL1 protein (PMID 22474022, 23019345, 25010831)
- [alpha-Tocopherol co-treated with SB 239063] inhibits the reaction [Ozone promotes the reaction [Ovalbumin results in increased expression of CXCL1 mRNA]] (PMID 29284473)
- IL13 protein affects the reaction [Ozone results in increased expression of CXCL1 mRNA] (PMID 18417511)
- IL1RL1 protein affects the reaction [[LEP gene mutant form results in increased susceptibility to Ozone] which results in increased expression of CXCL1 protein] (PMID 27472835)
- IL1RN protein inhibits the reaction [Ozone results in increased expression of CXCL1 protein] (PMID 14754758)
- LEP gene mutant form promotes the reaction [Ozone results in increased expression of CXCL1 protein] (PMID 12794034)
- [LEP gene mutant form results in increased susceptibility to Ozone] which results in increased expression of CXCL1 protein (PMID 27472835)
- LEPR gene mutant form promotes the reaction [Ozone results in increased expression of CXCL1 protein] (PMID 16373670)
- MMP9 gene mutant form promotes the reaction [Ozone results in increased expression of CXCL1 mRNA] (PMID 18007984)
- MMP9 gene mutant form promotes the reaction [Ozone results in increased expression of CXCL1 protein] (PMID 18007984)
- MYD88 gene mutant form inhibits the reaction [Ozone results in increased expression of CXCL1 mRNA] (PMID 17626835)
- NGF protein promotes the reaction [Ozone results in increased expression of CXCL1 protein] (PMID 11463606)
- NQO1 protein promotes the reaction [Ozone results in increased expression of CXCL1 protein] (PMID 19059883)
- [Ovalbumin co-treated with Ozone] results in increased expression of CXCL1 mRNA (PMID 29284473)
- [Ovalbumin co-treated with Ozone] results in increased expression of CXCL1 protein (PMID 34760922)
- [Ozone co-treated with Acetaminophen] results in increased expression of CXCL1 protein (PMID 20123758)
- [Ozone co-treated with Lipopolysaccharides] results in increased expression of CXCL1 mRNA (PMID 38749002)
- [Ozone co-treated with Lipopolysaccharides] results in increased expression of CXCL1 protein (PMID 18929643)
- Ozone promotes the reaction [Ovalbumin results in increased expression of CXCL1 mRNA] (PMID 25287866)
- Ozone results in increased expression of and results in increased secretion of CXCL1 protein (PMID 26752192)
- [SFTPD protein results in decreased susceptibility to Ozone] which affects the secretion of CXCL1 protein (PMID 36376488)
- sodium bisulfide inhibits the reaction [[Air Pollutants results in increased abundance of Ozone] which results in increased expression of CXCL1 protein] (PMID 25010831)
- [Soot co-treated with Ozone] results in increased expression of CXCL1 mRNA (PMID 36303316)
- TLR2 gene mutant form inhibits the reaction [Ozone results in increased expression of CXCL1 mRNA] (PMID 17626835)
- TLR4 gene mutant form inhibits the reaction [Ozone results in increased expression of CXCL1 mRNA] (PMID 17626835)
- TNFRSF1A affects the reaction [[Air Pollutants results in increased abundance of Ozone] which affects the expression of CXCL1 protein] (PMID 22066571)
- [Vehicle Emissions results in increased abundance of Ozone] which results in increased expression of CXCL1 mRNA (PMID 21355040)
- [Air Pollutants results in increased abundance of [Ozone co-treated with Soot]] which results in increased expression of CXCL10 mRNA (PMID 34911549)
- [Air Pollutants results in increased abundance of Ozone] which affects the expression of CXCL10 protein (PMID 22066571)
- CXCL10 protein results in increased susceptibility to Ozone (PMID 11777981)
- IL1R1 gene mutant form inhibits the reaction [Ozone results in increased expression of CXCL10 protein] (PMID 17575079)
- [LEP gene mutant form results in increased susceptibility to Ozone] which results in increased expression of CXCL10 protein (PMID 27472835)
- [NOTCH3 gene mutant form affects the susceptibility to Ozone] which results in increased expression of CXCL10 mRNA (PMID 25658374)
- TNFRSF1A affects the reaction [[Air Pollutants results in increased abundance of Ozone] which affects the expression of CXCL10 protein] (PMID 22066571)
- [Air Pollutants results in increased abundance of Ozone] which results in decreased expression of CXCL13 mRNA (PMID 34911549)
- [Air Pollutants results in increased abundance of [Ozone co-treated with Soot]] which results in decreased expression of CXCL14 mRNA (PMID 34911549)
- SLC11A2 protein inhibits the reaction [Ozone results in increased secretion of CXCL15 protein] (PMID 16905637)
- [Acetaminophen co-treated with Ozone] results in increased expression of CXCL2 mRNA (PMID 20123758)
- [Air Pollutants results in increased abundance of Ozone] which affects the expression of CXCL2 protein (PMID 22066571)
- [Air Pollutants results in increased abundance of Ozone] which results in increased expression of CXCL2 mRNA (PMID 26203683)
- Dexamethasone inhibits the reaction [Ozone results in increased expression of CXCL2 protein] (PMID 14754758)
- Endotoxins promotes the reaction [Ozone results in increased expression of CXCL2 mRNA] (PMID 12217210)
- ERCC6 gene mutant form promotes the reaction [Ozone results in increased expression of CXCL2 protein] (PMID 17095637)
- IL10 gene mutant form promotes the reaction [Ozone results in increased expression of CXCL2 mRNA] (PMID 20826374)
- IL1R1 gene mutant form affects the reaction [Ozone results in increased expression of CXCL2 protein] (PMID 17575079)
- IL1RN protein inhibits the reaction [Ozone results in increased expression of CXCL2 protein] (PMID 14754758)
- LEPR gene mutant form promotes the reaction [Ozone results in increased expression of CXCL2 protein] (PMID 16373670)
- [MBL1 co-treated with MBL2] promotes the reaction [[Air Pollutants results in increased abundance of Ozone] which results in increased expression of CXCL2 mRNA] (PMID 27106289)
- MMP9 gene mutant form promotes the reaction [Ozone results in increased expression of CXCL2 mRNA] (PMID 18007984)
- MMP9 gene mutant form promotes the reaction [Ozone results in increased expression of CXCL2 protein] (PMID 18007984)
- [NOTCH3 gene mutant form affects the susceptibility to Ozone] which results in increased expression of CXCL2 mRNA (PMID 25658374)
- NOTCH4 gene mutant form promotes the reaction [Ozone results in increased expression of CXCL2 mRNA] (PMID 25658374)
- [Ozone co-treated with Lipopolysaccharides] results in increased expression of CXCL2 mRNA (PMID 38749002)
- SCGB1A1 protein affects the reaction [Ozone results in increased expression of CXCL2 mRNA] (PMID 10027076)
- SFTPA1 gene mutant form inhibits the reaction [Ozone results in increased expression of CXCL2 mRNA] (PMID 17307210)
- TNFRSF1A affects the reaction [[Air Pollutants results in increased abundance of Ozone] which affects the expression of CXCL2 protein] (PMID 22066571)
- [Air Pollutants results in increased abundance of Ozone] which results in increased expression of CXCL3 mRNA (PMID 27106289, 34911549)
- [NOTCH3 gene mutant form affects the susceptibility to Ozone] which results in increased expression of CXCL3 mRNA (PMID 25658374)
- [NOTCH4 gene mutant form affects the susceptibility to Ozone] which affects the expression of CXCL3 mRNA (PMID 25658374)
- [Air Pollutants results in increased abundance of [Ozone co-treated with Soot]] which results in increased expression of CXCL5 mRNA (PMID 34911549)
- [Air Pollutants results in increased abundance of Ozone] which results in increased expression of CXCL5 mRNA (PMID 27106289)
- IL4 protein affects the reaction [Ozone results in increased expression of CXCL5 mRNA] (PMID 18417511)
- Budesonide inhibits the reaction [Ozone results in increased expression of CXCL8 protein] (PMID 28279894)
- IL17A protein promotes the reaction [Ozone results in increased expression of CXCL8 protein] (PMID 27380433)
- Progesterone promotes the reaction [Budesonide inhibits the reaction [Ozone results in increased expression of CXCL8 protein]] (PMID 28279894)
- [LEP gene mutant form results in increased susceptibility to Ozone] which results in increased expression of CXCL9 protein (PMID 27472835)
- [Air Pollutants results in increased abundance of [Ozone co-treated with Soot]] which results in increased expression of CXCR1 mRNA (PMID 34911549)
- [Air Pollutants results in increased abundance of Ozone] which results in increased expression of CXCR1 mRNA (PMID 34911549)
- Ozone promotes the reaction [CXCR2 protein affects the susceptibility to Methacholine Chloride] (PMID 15361358)
- [Air Pollutants results in increased abundance of [Ozone co-treated with Soot]] which results in decreased expression of CXCR4 mRNA (PMID 34911549)
- [Air Pollutants results in increased abundance of Ozone] which results in decreased expression of CXCR4 mRNA (PMID 34911549)
- [Air Pollutants results in increased abundance of [Ozone co-treated with Soot]] which results in decreased expression of CXCR5 mRNA (PMID 34911549)
- [Air Pollutants results in increased abundance of Ozone] which results in decreased expression of CXCR5 mRNA (PMID 34911549)
- [Air Pollutants results in increased abundance of [Ozone co-treated with Soot]] which results in increased expression of CYB561D2 mRNA (PMID 34911549)
- [Air Pollutants results in increased abundance of [Ozone co-treated with Soot]] which results in decreased expression of CYBB mRNA (PMID 34911549)
- [Air Pollutants results in increased abundance of [Ozone co-treated with Soot]] which results in increased expression of CYBB mRNA (PMID 34911549)
- [Air Pollutants results in increased abundance of Ozone] which results in increased expression of CYBB mRNA (PMID 34911549)
- [Air Pollutants results in increased abundance of [Ozone co-treated with Soot]] which results in decreased expression of CYBRD1 mRNA (PMID 34911549)
- [Air Pollutants results in increased abundance of [Ozone co-treated with Soot]] which results in decreased expression of CYP1A1 mRNA (PMID 34911549)
- [Air Pollutants results in increased abundance of [Ozone co-treated with Soot]] which results in decreased expression of CYP27A1 mRNA (PMID 34911549)
- [Air Pollutants results in increased abundance of Ozone] which results in decreased expression of CYP27A1 mRNA (PMID 34911549)
- [Air Pollutants results in increased abundance of [Ozone co-treated with Soot]] which results in decreased expression of CYP2AB1 mRNA (PMID 34911549)
- [Air Pollutants results in increased abundance of Ozone] which results in decreased expression of CYP2AB1 mRNA (PMID 34911549)
- [Air Pollutants results in increased abundance of Ozone] which results in increased expression of CYP2C38 mRNA (PMID 27106289)
- [Air Pollutants results in increased abundance of [Ozone co-treated with Soot]] which results in decreased expression of CYP2D22 mRNA (PMID 34911549)
- [Air Pollutants results in increased abundance of Ozone] which results in decreased expression of CYP2D22 mRNA (PMID 34911549)
- [Air Pollutants results in increased abundance of [Ozone co-treated with Soot]] which results in decreased expression of CYP2E1 mRNA (PMID 34911549)
- [Air Pollutants results in increased abundance of [Ozone co-treated with Soot]] which results in decreased expression of CYP2F2 mRNA (PMID 34911549)
- [Air Pollutants results in increased abundance of Ozone] which results in decreased expression of CYP2F2 mRNA (PMID 34911549)
- [Air Pollutants results in increased abundance of Ozone] which results in decreased expression of CYP2J9 mRNA (PMID 27106289, 34911549)
- [Air Pollutants results in increased abundance of Ozone] which results in decreased expression of CYP2S1 mRNA (PMID 34911549)
- [Air Pollutants results in increased abundance of [Ozone co-treated with Soot]] which results in increased expression of CYP3A13 mRNA (PMID 34911549)
- [Air Pollutants results in increased abundance of Ozone] which results in increased expression of CYP3A13 mRNA (PMID 34911549)
- [Air Pollutants results in increased abundance of Ozone] which results in decreased expression of CYP3A16 mRNA (PMID 27106289)
- [Air Pollutants results in increased abundance of Ozone] which results in decreased expression of CYP4A14 mRNA (PMID 27106289)
- [Air Pollutants results in increased abundance of [Ozone co-treated with Soot]] which results in decreased expression of CYP4B1 mRNA (PMID 34911549)
- [Air Pollutants results in increased abundance of Ozone] which results in decreased expression of CYP4B1 mRNA (PMID 34911549)
- [Air Pollutants results in increased abundance of [Ozone co-treated with Soot]] which results in increased expression of CYP4F16 mRNA (PMID 34911549)
- [Air Pollutants results in increased abundance of Ozone] which results in increased expression of CYP4F16 mRNA (PMID 34911549)
- [Air Pollutants results in increased abundance of Ozone] which results in decreased expression of CYP4F18 mRNA (PMID 34911549)
- [Air Pollutants results in increased abundance of [Ozone co-treated with Soot]] which results in increased expression of CYP7B1 mRNA (PMID 34911549)
- [Air Pollutants results in increased abundance of Ozone] which results in increased expression of CYP7B1 mRNA (PMID 24381131, 34911549)
- [NOTCH3 gene mutant form affects the susceptibility to Ozone] which results in increased expression of CYP7B1 mRNA (PMID 25658374)
- [Air Pollutants results in increased abundance of [Ozone co-treated with Soot]] which results in decreased expression of CYRIA mRNA (PMID 34911549)
- [Air Pollutants results in increased abundance of [Ozone co-treated with Soot]] which results in increased expression of CYS1 mRNA (PMID 34911549)
- [Air Pollutants results in increased abundance of Ozone] which results in increased expression of CYS1 mRNA (PMID 34911549)
- [Air Pollutants results in increased abundance of [Ozone co-treated with Soot]] which results in increased expression of CYSTM1 mRNA (PMID 34911549)
- [Air Pollutants results in increased abundance of Ozone] which results in increased expression of CYSTM1 mRNA (PMID 34911549)
- [Air Pollutants results in increased abundance of [Ozone co-treated with Soot]] which results in decreased expression of CYTH3 mRNA (PMID 34911549)
- [Air Pollutants results in increased abundance of Ozone] which results in increased expression of CYTH4 mRNA (PMID 34911549)
- [Air Pollutants results in increased abundance of [Ozone co-treated with Soot]] which results in decreased expression of CYTL1 mRNA (PMID 34911549)
- [Air Pollutants results in increased abundance of Ozone] which results in decreased expression of CYTL1 mRNA (PMID 34911549)
- [Air Pollutants results in increased abundance of [Ozone co-treated with Soot]] which results in decreased expression of CYYR1 mRNA (PMID 34911549)
- [NOTCH3 gene mutant form affects the susceptibility to Ozone] which results in increased expression of D17H6S56E-5 mRNA (PMID 25658374)
- [NOTCH3 gene mutant form affects the susceptibility to Ozone] which affects the expression of D1ERTD564E mRNA (PMID 25658374)
- [NOTCH3 gene mutant form affects the susceptibility to Ozone] which affects the expression of D5ERTD255E mRNA (PMID 25658374)
- [Air Pollutants results in increased abundance of [Ozone co-treated with Soot]] which results in increased expression of DAB1 mRNA (PMID 34911549)
- [Air Pollutants results in increased abundance of [Ozone co-treated with Soot]] which results in decreased expression of DACH1 mRNA (PMID 34911549)
- [Air Pollutants results in increased abundance of Ozone] which results in decreased expression of DACH1 mRNA (PMID 27106289)
- [Air Pollutants results in increased abundance of [Ozone co-treated with Soot]] which results in increased expression of DARS2 mRNA (PMID 34911549)
- [Air Pollutants results in increased abundance of Ozone] which results in increased expression of DARS2 mRNA (PMID 34911549)
- [Air Pollutants results in increased abundance of [Ozone co-treated with Soot]] which results in increased expression of DBF4 mRNA (PMID 34911549)
- [Air Pollutants results in increased abundance of Ozone] which results in increased expression of DBF4 mRNA (PMID 34911549)
- [Air Pollutants results in increased abundance of [Ozone co-treated with Soot]] which results in increased expression of DBI mRNA (PMID 34911549)
- [Air Pollutants results in increased abundance of [Ozone co-treated with Soot]] which results in decreased expression of DBP mRNA (PMID 34911549)
- [Air Pollutants results in increased abundance of Ozone] which results in decreased expression of DBP mRNA (PMID 34911549)
- [Air Pollutants results in increased abundance of [Ozone co-treated with Soot]] which results in decreased expression of DCAF6 mRNA (PMID 34911549)
- [Air Pollutants results in increased abundance of [Ozone co-treated with Soot]] which results in increased expression of DCBLD2 mRNA (PMID 34911549)
- [Air Pollutants results in increased abundance of Ozone] which results in increased expression of DCBLD2 mRNA (PMID 34911549)
- [Air Pollutants results in increased abundance of [Ozone co-treated with Soot]] which results in increased expression of DCDC2A mRNA (PMID 34911549)
- [Air Pollutants results in increased abundance of [Ozone co-treated with Soot]] which results in decreased expression of DCHS1 mRNA (PMID 34911549)
- [Air Pollutants results in increased abundance of [Ozone co-treated with Soot]] which results in increased expression of DCK mRNA (PMID 34911549)
- [Air Pollutants results in increased abundance of Ozone] which results in increased expression of DCK mRNA (PMID 34911549)
- [Air Pollutants results in increased abundance of [Ozone co-treated with Soot]] which results in decreased expression of DCLK2 mRNA (PMID 34911549)
- [Air Pollutants results in increased abundance of Ozone] which results in decreased expression of DCN mRNA (PMID 34911549)
- [Air Pollutants results in increased abundance of [Ozone co-treated with Soot]] which results in decreased expression of DCP1B mRNA (PMID 34911549)
- [Air Pollutants results in increased abundance of Ozone] which results in decreased expression of DCST1 mRNA (PMID 27106289)
- [Air Pollutants results in increased abundance of [Ozone co-treated with Soot]] which results in increased expression of DCTD mRNA (PMID 34911549)
- [Air Pollutants results in increased abundance of Ozone] which results in increased expression of DCTD mRNA (PMID 27106289, 34911549)
- [Air Pollutants results in increased abundance of [Ozone co-treated with Soot]] which results in increased expression of DCTN3 mRNA (PMID 34911549)
- [Air Pollutants results in increased abundance of [Ozone co-treated with Soot]] which results in increased expression of DCTPP1 mRNA (PMID 34911549)
- [Air Pollutants results in increased abundance of Ozone] which results in increased expression of DCTPP1 mRNA (PMID 34911549)
- [Air Pollutants results in increased abundance of Ozone] which results in decreased expression of DDAH2 mRNA (PMID 34911549)
- [Air Pollutants results in increased abundance of Ozone] which results in decreased expression of DDC mRNA (PMID 27106289, 34911549)
- [NOTCH3 gene mutant form affects the susceptibility to Ozone] which results in decreased expression of DDC mRNA (PMID 25658374)
- [NOTCH4 gene mutant form affects the susceptibility to Ozone] which affects the expression of DDC mRNA (PMID 25658374)
- [Air Pollutants results in increased abundance of [Ozone co-treated with Soot]] which results in increased expression of DDIAS mRNA (PMID 34911549)
- [Air Pollutants results in increased abundance of Ozone] which results in increased expression of DDIAS mRNA (PMID 34911549)
- [Air Pollutants results in increased abundance of [Ozone co-treated with Soot]] which results in decreased expression of DDIT3 mRNA (PMID 34911549)
- [Air Pollutants results in increased abundance of Ozone] which results in decreased expression of DDX27 mRNA (PMID 27106289)
- [Air Pollutants results in increased abundance of [Ozone co-treated with Soot]] which results in increased expression of DDX39A mRNA (PMID 34911549)
- [Air Pollutants results in increased abundance of Ozone] which results in decreased expression of DDX4 mRNA (PMID 27106289)
- [Air Pollutants results in increased abundance of [Ozone co-treated with Soot]] which results in increased expression of DDX41 mRNA (PMID 34911549)
- [Air Pollutants results in increased abundance of Ozone] which results in increased expression of DDX41 mRNA (PMID 34911549)
- [Air Pollutants results in increased abundance of [Ozone co-treated with Soot]] which results in decreased expression of DDX60 mRNA (PMID 34911549)
- [Air Pollutants results in increased abundance of Ozone] which results in increased expression of DEFB7 mRNA (PMID 27106289)
- [Air Pollutants results in increased abundance of Ozone] which results in decreased expression of DENND1B mRNA (PMID 27106289)
- [Air Pollutants results in increased abundance of [Ozone co-treated with Soot]] which results in decreased expression of DENND1C mRNA (PMID 34911549)
- [Air Pollutants results in increased abundance of [Ozone co-treated with Soot]] which results in decreased expression of DENND2A mRNA (PMID 34911549)
- [Air Pollutants results in increased abundance of [Ozone co-treated with Soot]] which results in decreased expression of DENND2C mRNA (PMID 34911549)
- [Air Pollutants results in increased abundance of [Ozone co-treated with Soot]] which results in decreased expression of DENND3 mRNA (PMID 34911549)
- [Air Pollutants results in increased abundance of Ozone] which results in decreased expression of DENND3 mRNA (PMID 34911549)
- [Air Pollutants results in increased abundance of [Ozone co-treated with Soot]] which results in decreased expression of DENND4B mRNA (PMID 34911549)
- [Air Pollutants results in increased abundance of [Ozone co-treated with Soot]] which results in decreased expression of DENND5A mRNA (PMID 34911549)
- [Air Pollutants results in increased abundance of [Ozone co-treated with Soot]] which results in decreased expression of DENND5B mRNA (PMID 34911549)
- [Air Pollutants results in increased abundance of [Ozone co-treated with Soot]] which results in increased expression of DEPDC1A mRNA (PMID 34911549)
- [Air Pollutants results in increased abundance of Ozone] which results in increased expression of DEPDC1A mRNA (PMID 27106289, 34911549)
- [NOTCH3 gene mutant form affects the susceptibility to Ozone] which affects the expression of DEPDC1A mRNA (PMID 25658374)
- [NOTCH4 gene mutant form affects the susceptibility to Ozone] which affects the expression of DEPDC1A mRNA (PMID 25658374)
- [Air Pollutants results in increased abundance of [Ozone co-treated with Soot]] which results in increased expression of DEPDC1B mRNA (PMID 34911549)
- [Air Pollutants results in increased abundance of Ozone] which results in increased expression of DEPDC1B mRNA (PMID 27106289, 34911549)
- [Air Pollutants results in increased abundance of [Ozone co-treated with Soot]] which results in increased expression of DERA mRNA (PMID 34911549)
- [Air Pollutants results in increased abundance of Ozone] which results in increased expression of DERA mRNA (PMID 34911549)
- [Air Pollutants results in increased abundance of Ozone] which results in decreased expression of DES mRNA (PMID 34911549)
- [Air Pollutants results in increased abundance of [Ozone co-treated with Soot]] which results in increased expression of DEUP1 mRNA (PMID 34911549)
- [Air Pollutants results in increased abundance of Ozone] which results in increased expression of DEUP1 mRNA (PMID 34911549)
- [Air Pollutants results in increased abundance of [Ozone co-treated with Soot]] which results in decreased expression of DGAT2 mRNA (PMID 34911549)
- [Air Pollutants results in increased abundance of Ozone] which results in decreased expression of DGAT2 mRNA (PMID 34911549)
- [Air Pollutants results in increased abundance of [Ozone co-treated with Soot]] which results in decreased expression of DGKA mRNA (PMID 34911549)
- [Air Pollutants results in increased abundance of Ozone] which results in decreased expression of DGKZ mRNA (PMID 34911549)
- [Air Pollutants results in increased abundance of [Ozone co-treated with Soot]] which results in increased expression of DGLUCY mRNA (PMID 34911549)
- [Air Pollutants results in increased abundance of [Ozone co-treated with Soot]] which results in increased expression of DHCR7 mRNA (PMID 34911549)
- [Air Pollutants results in increased abundance of Ozone] which results in increased expression of DHCR7 mRNA (PMID 34911549)
- [Air Pollutants results in increased abundance of [Ozone co-treated with Soot]] which results in increased expression of DHFR mRNA (PMID 34911549)
- [Air Pollutants results in increased abundance of [Ozone co-treated with Soot]] which results in decreased expression of DHODH mRNA (PMID 34911549)
- [Air Pollutants results in increased abundance of Ozone] which results in decreased expression of DHRS11 mRNA (PMID 34911549)
- [Air Pollutants results in increased abundance of [Ozone co-treated with Soot]] which results in increased expression of DHRS4 mRNA (PMID 34911549)
- [Air Pollutants results in increased abundance of [Ozone co-treated with Soot]] which results in increased expression of DHRS7B mRNA (PMID 34911549)
- [Air Pollutants results in increased abundance of Ozone] which results in decreased expression of DHRS7C mRNA (PMID 34911549)
- [Air Pollutants results in increased abundance of [Ozone co-treated with Soot]] which results in increased expression of DHX30 mRNA (PMID 34911549)
- [Air Pollutants results in increased abundance of Ozone] which affects the expression of DHX30 mRNA (PMID 34911549)
- [Air Pollutants results in increased abundance of [Ozone co-treated with Soot]] which results in decreased expression of DHX58 mRNA (PMID 34911549)
- [Air Pollutants results in increased abundance of [Ozone co-treated with Soot]] which results in increased expression of DIAPH3 mRNA (PMID 34911549)
- [Air Pollutants results in increased abundance of Ozone] which results in increased expression of DIAPH3 mRNA (PMID 34911549)
- [Air Pollutants results in increased abundance of Ozone] which results in increased expression of DIO3 mRNA (PMID 27106289)
- [Air Pollutants results in increased abundance of [Ozone co-treated with Soot]] which results in decreased expression of DIPK2A mRNA (PMID 34911549)
- [Air Pollutants results in increased abundance of [Ozone co-treated with Soot]] which results in decreased expression of DIPK2B mRNA (PMID 34911549)
- [Air Pollutants results in increased abundance of [Ozone co-treated with Soot]] which results in decreased expression of DIRAS2 mRNA (PMID 34911549)
- [Air Pollutants results in increased abundance of Ozone] which results in decreased expression of DIRAS2 mRNA (PMID 34911549)
- [Air Pollutants results in increased abundance of [Ozone co-treated with Soot]] which results in decreased expression of DIXDC1 mRNA (PMID 34911549)
- [Air Pollutants results in increased abundance of Ozone] which results in decreased expression of DIXDC1 mRNA (PMID 27106289)
- [Air Pollutants results in increased abundance of [Ozone co-treated with Soot]] which results in decreased expression of DKK3 mRNA (PMID 34911549)
- [Air Pollutants results in increased abundance of [Ozone co-treated with Soot]] which results in decreased expression of DLC1 mRNA (PMID 34911549)
- [Air Pollutants results in increased abundance of [Ozone co-treated with Soot]] which results in increased expression of DLEC1 mRNA (PMID 34911549)
- [Air Pollutants results in increased abundance of Ozone] which results in decreased expression of DLEU2 mRNA (PMID 27106289)
- [Air Pollutants results in increased abundance of [Ozone co-treated with Soot]] which results in decreased expression of DLG4 mRNA (PMID 34911549)
- [Air Pollutants results in increased abundance of [Ozone co-treated with Soot]] which results in increased expression of DLGAP5 mRNA (PMID 34911549)
- [Air Pollutants results in increased abundance of Ozone] which results in decreased expression of DLGAP5 mRNA (PMID 27106289)
- [Air Pollutants results in increased abundance of Ozone] which results in increased expression of DLGAP5 mRNA (PMID 27106289, 34911549)
- [NOTCH3 gene mutant form affects the susceptibility to Ozone] which affects the expression of DLGAP5 mRNA (PMID 25658374)
- [Air Pollutants results in increased abundance of [Ozone co-treated with Soot]] which results in decreased expression of DLL4 mRNA (PMID 34911549)
- [Air Pollutants results in increased abundance of Ozone] which results in decreased expression of DLL4 mRNA (PMID 34911549)
- [Air Pollutants results in increased abundance of Ozone] which results in increased expression of DLX3 mRNA (PMID 27106289)
- [Air Pollutants results in increased abundance of [Ozone co-treated with Soot]] which results in increased expression of DLX4 mRNA (PMID 34911549)
- [Air Pollutants results in increased abundance of Ozone] which results in increased expression of DLX4 mRNA (PMID 34911549)
- [Air Pollutants results in increased abundance of Ozone] which results in decreased expression of DMAC2 mRNA (PMID 27106289)
- [Air Pollutants results in increased abundance of Ozone] which results in decreased expression of DMC1 mRNA (PMID 27106289)
- [Air Pollutants results in increased abundance of Ozone] which results in decreased expression of DMD mRNA (PMID 27106289)
- [Air Pollutants results in increased abundance of [Ozone co-treated with Soot]] which results in increased expression of DMKN mRNA (PMID 34911549)
- [Air Pollutants results in increased abundance of Ozone] which results in decreased expression of DMPK mRNA (PMID 34911549)
- [Air Pollutants results in increased abundance of Ozone] which results in increased expression of DMPK mRNA (PMID 27106289)
